Enzyme: chondroitin 6-sulfotransferase
EC 2.8.2.17
Class: Transferases > Transferring sulfur-containing groups > Sulfotransferases
Systematic name: 3'-phosphoadenylyl-sulfate:chondroitin 6'-sulfonotransferase
Also called: chondroitin 6-O-sulfotransferase; 3'-phosphoadenosine 5'-phosphosulfate (PAPS):chondroitin sulfate sulfotransferase; terminal 6-sulfotransferase; 3'-phosphoadenylyl-sulfate:chondroitin 6'-sulfotransferase

## Reaction
- 3'-phosphoadenylyl sulfate + chondroitin = adenosine 3',5'-bisphosphate + chondroitin 6'-sulfate

## Reactions in KEGG
- 3'-Phosphoadenylyl sulfate + Dermatan <=> Adenosine 3',5'-bisphosphate + Dermatan 6'-sulfate (R07288)
- 3'-Phosphoadenylyl sulfate + Chondroitin <=> Adenosine 3',5'-bisphosphate + Chondroitin 6-sulfate (R02181)

## Substrates
- 3'-phosphoadenylyl sulfate; chondroitin

## Products
- adenosine 3',5'-bisphosphate; chondroitin 6'-sulfate

## Pathways
- Glycosaminoglycan biosynthesis - chondroitin sulfate / dermatan sulfate (map00532)

## Comment
- The sulfation is at the 6-position of N-acetylgalactosamine residues of chondroitin. Not identical with EC 2.8.2.5 chondroitin 4-sulfotransferase.

## Orthologs
- chondroitin 6-sulfotransferase 7 (CHST7, K04743): human CHST7
- chondroitin 6-sulfotransferase 3 (CHST3, K01020): human CHST3

## History
- EC 2.8.2.17 created 1986

## References
- Habuchi O and Miyashita N. Separation and characterization of chondroitin 6-sulfotransferase and chondroitin 4-sulfotransferase from chick embryo cartilage. Biochim Biophys Acta 717:414-21 (1982) PMID:6957247
